# SUR2 (Sphingolipid C4-hydroxylase SUR2, P38992), Saccharomyces cerevisiae S288c

Lipid metabolism enzyme curated in SwissLipids (SLP:000000370). Curated reactions: 3.

1. 2 [Fe(II)-cytochrome b5] + 2 H+ + O2 + sphinganine => 4-hydroxysphinganine + 2 [Fe(III)-cytochrome b5] + H2O (RHEA:33520)
2. 1 Ceramide (d18:0) + 2 H+ + 1 O2 + 2 [ferrocytochrome b5] => 2 [ferricytochrome b5] + 1 H2O + 1 Ceramide (t18:0) (RHEA:46365)
3. 2 H+ + 1 Ceramide (d20:0) + 1 O2 + 2 [ferrocytochrome b5] => 2 [ferricytochrome b5] + 1 Ceramide (t20:0) + 1 H2O (RHEA:55477)